Gdf2 (MGI:MGI:1321394)
Organism: Mus musculus
Type: Gene Ontology causal activity model

Annotated activities:
- Gdf2 acts causally upstream of or within positive regulation of transcription by RNA polymerase II (input Hey1) [PMID 18986983]
- Gdf2 acts causally upstream of or within osteoblast differentiation [PMID 15161906]
- Gdf2 acts causally upstream of or within positive regulation of transcription by RNA polymerase II [PMID 18997172]
- Gdf2 acts causally upstream of or within positive regulation of gene expression [PMID 22783020]